CUL4B: innate immunity interactions
Curated in InnateDB. Organism: Homo sapiens.

CAND1 interacts with CUL4B (physical association). anti tag coimmunoprecipitation, epithelial cell, cervical cancer cell line, PMID 12609982; coimmunoprecipitation, epithelial cell, cervical cancer cell line, PMID 12609982; affinity chromatography technology, PMID 12609982; affinity chromatography technology, PMID 21145461; anti tag coimmunoprecipitation, epithelial cell, embryonic kidney cell line, PMID 21145461
COPS6 interacts with CUL4B (physical association). affinity chromatography technology, PMID 19615732; affinity chromatography technology, PMID 21145461; affinity chromatography technology, PMID 19295130; anti tag coimmunoprecipitation, epithelial cell, embryonic kidney cell line, PMID 21145461
CUL4B interacts with COPS5 (physical association). affinity chromatography technology, PMID 19615732; affinity chromatography technology, PMID 21145461; affinity chromatography technology, PMID 19295130; affinity chromatography technology, PMID 23357576; anti tag coimmunoprecipitation, epithelial cell, embryonic kidney cell line, PMID 21145461
CUL4B interacts with DCUN1D1 (physical association). affinity chromatography technology, PMID 21145461; anti tag coimmunoprecipitation, epithelial cell, embryonic kidney cell line, PMID 21145461; affinity chromatography technology, PMID 19617556; affinity chromatography technology, PMID 18826954; anti tag coimmunoprecipitation, PMID 19617556
CUL4B interacts with NEDD8 (physical association). affinity chromatography technology, PMID 16620772; affinity chromatography technology, PMID 21145461; affinity chromatography technology, PMID 16503656; anti tag coimmunoprecipitation, epithelial cell, embryonic kidney cell line, PMID 21145461; affinity chromatography technology, PMID 24654937